TRPV1 antagonist-induced hyperthermia involves BAT-mediated thermogenesis
The sympathetic nervous system is controlled by transient receptor potential vanilloid 1 in the regulation of body temperature. Khadija M. Alawi, et al. FASEB J. 2015 Oct;29(10):4285-4298. PMC4650996, F8

TRPV1 antagonist-induced hyperthermia involves BAT-mediated thermogenesis. Proposed schematic illustrates acute BAT activation following TRPV1 antagonist-induced hyperthermia. Sensory nerves and sympathetic nerves innervate BAT, suggested to mediate feedback loops serving a proposed pathway for crosstalk. Brown adipocytes have been shown to express TRP channels, including TRPV1 (). AMG9810 transiently disrupts this feedback loop (1), causing hyperthermia mediated via an increase in sympathetic activity and NA release (2). NA stimulates β-adrenoceptors and initiates downstream signaling resulting in heat generation. SN-SS, sensory nerve-sympathetic system; TG, triglyceride; FFA, free fatty acid.

Candidate Homo sapiens genes, from OCR of the figure and alias matching: TRPV1, UCP1, TG
